Organism: Clostridium sp. OhILAs
Source: RegPrecise 3
Regulator type: RNA regulatory element
Size: 1 genes in 1 operons
Method: comparative genomics reconstruction; positions are relative to the first gene's start codon

Regulated operons:
- serS. Element: TTAATGCGAAGAAGA... at -397 (score 129.2). Genes: serS (Clos_0014): Seryl-tRNA synthetase (EC 6.1.1.11).

Regulon: T-box(Ser) regulon
Biological process: Amino acid metabolism
Effector: Ser-tRNA
Regulator family: RF00230
Regulog: T-box(Ser) - Clostridiaceae
